A KEGG ortholog group

Pathways
- Homologous recombination (map03440)

Functional classification
- KEGG Orthology (KO) > Brite Hierarchies > Protein families: genetic information processing > DNA replication proteins
- Enzymes > 5. Isomerases > 5.6  Isomerases altering macromolecular conformation > 5.6.2  Enzymes altering nucleic acid conformation > 5.6.2.1  DNA topoisomerase
- DNA replication proteins > Prokaryotic type > DNA Topoisomerases

Name of this ortholog: DNA topoisomerase III
KEGG ortholog K03169
Symbol: topB
EC: 5.6.2.1

Genes in model organisms
- Escherichia coli K-12 MG1655: topB
- Bacillus subtilis subsp. subtilis 168: topB

Cross-references
- COG: COG0550
- GO: 0003917

References
- Srivenugopal KS et al. Escherichia coli DNA topoisomerase III: purification and characterization of a new type I enzyme. Biochemistry 23:1899-906 (1984) PMID:6326814
